EC 1.14.19.65: (S)-cheilanthifoline synthase (BRENDA)
Synonyms: (S)-scoulerine oxidase (methylenedioxy-bridge-forming), cheilanthifoline synthase, CYP719A13, CYP719A14, CYP719A5, EC 1.1.3.33, EC 1.14.21.2, S-cheilanthifoline synthase, synthase, (S)-cheilanthifoline
KEGG pathways: Biosynthesis of secondary metabolites; Isoquinoline alkaloid biosynthesis
MetaCyc pathways: coptisine biosynthesis; sanguinarine and macarpine biosynthesis

Protein in Eschscholzia californica: studied in [Bauer 1991, Ikezawa 2009, Takemura 2013]; CYP719A5 (B5UAQ8) [Hori 2016]
Natural substrates and products in Eschscholzia californica: (S)-scoulerine + [reduced NADPH-hemoprotein reductase] + O2 -> (S)-cheilanthifoline + [oxidized NADPH-hemoprotein reductase] + H2O (enzyme is induced 20 h after challenging the cell suspension cultur with elicitor) [Bauer 1991]; (S)-scoulerine + [reduced NADPH-hemoprotein reductase] + O2 -> (S)-cheilanthifoline + [oxidized NADPH-hemoprotein reductase] + H2O [Ikezawa 2009, Takemura 2013]
Substrates and products in Eschscholzia californica: (S)-scoulerine + [reduced NADPH-hemoprotein reductase] + O2 -> (S)-cheilanthifoline + [oxidized NADPH-hemoprotein reductase] + H2O (NADPH is essential for activity, NADH displays only 0.5% turnover of that of NADPH) [Bauer 1991]
Cofactors in Eschscholzia californica: cytochrome P450 (the enzyme is a cytochrome P450 dependent monooxygenase) [Bauer 1991]; FAD (0.004 mM, together with the optimal concentration of NADPH, 0.2 mM, enhances activity by 50%) [Bauer 1991]; FMN (0.004 mM, together with the optimal concentration of NADPH, 0.2 mM, enhances activity by 50%) [Bauer 1991]
Activators (+) in Eschscholzia californica: methyl jasmonate [Ikezawa 2009]
KM in Eschscholzia californica: 0.0009 mM for (S)-scoulerine [Bauer 1991]
Expression in Eschscholzia californica: up-regulated (methyl jasmonate induces the expression of CYP719A genes in seedlings) [Ikezawa 2009]
Localisation in Eschscholzia californica: microsome [Bauer 1991]
Source tissue in Eschscholzia californica: cell suspension culture [Bauer 1991]
pH optimum in Eschscholzia californica: 8 [Bauer 1991]
pH range in Eschscholzia californica: 7-9 (about 50% of maximal activity at pH 7 and pH 9) [Bauer 1991]
Temperature optimum in Eschscholzia californica: 30 °C [Bauer 1991]
Thermal stability in Eschscholzia californica: 4 °C (half-life: 30 h) [Bauer 1991]; 25 °C (half-life: 2.5 h) [Bauer 1991]
Storage in Eschscholzia californica: -20°C, 15% loss of activity after 4 months [Bauer 1991]
Cloning in Eschscholzia californica: into the pT7Blue T-vector for sequencing, and subcloned into a yeast expression vector [Ikezawa 2009]; coexpression of cheilanthifoline synthase (CYP719A5), and stylopine synthase (CYP719A2) in Pichia pastoris. Biosynthetic enzyme expression is examined in a consolidated system with all genes expressed in one cell and a coculture system with three cell lines that each express a single gene were examined. Although both systems efficiently converted reticuline to stylopine, the consolidated system is more rapid and efficient than the co-culture system. However, substrate-feeding experiments reveal a decrease in the conversion efficiency in the consolidated system during successive cultures, whereas the conversion efficiency in the co-culture system remains constant. Thus, the final amount of stylopine produced from reticuline after successive feedings in the co-culture system is more than 150 nmoles from 750 nmoles of (R,S)-reticuline (375 nmoles of (S)-reticuline) [Hori 2016]
Purification in Eschscholzia californica: yeast microsomal fractions are prepared [Ikezawa 2009]
Application in Eschscholzia californica: pharmacology a microbial system is established for producing a protoberberine-type alkaloid (stylopine) in Pichia cells [Hori 2016]; synthesis a microbial system is established for producing a protoberberine-type alkaloid (stylopine) in Pichia cells [Hori 2016]
Names used in Eschscholzia californica: cheilanthifoline synthase [Ikezawa 2009, Takemura 2013]; CYP719A5 [Ikezawa 2009, Takemura 2013, Hori 2016]

Protein in Argemone mexicana: CYP719A13 (B1NF19) [Diaz Chavez 2011]
Substrates and products in Argemone mexicana: (S)-coreximine + [reduced NADPH-hemoprotein reductase] + O2 -> (S)-cheilanthifoline + [oxidized NADPH-hemoprotein reductase] + H2O (kcat (S)-coreximine: 1% compared to kcat (S)-cheilanthifoline: 100%) [Diaz Chavez 2011]; (S)-scoulerine + [reduced NADPH-hemoprotein reductase] + O2 -> (S)-cheilanthifoline + [oxidized NADPH-hemoprotein reductase] + H2O [Diaz Chavez 2011]; (S)-scoulerine + [reduced NADPH-hemoprotein reductase] + O2 -> (S)-nandinine + [oxidized NADPH-hemoprotein reductase] + H2O [Diaz Chavez 2011]
KM in Argemone mexicana: 1.9 mM for (S)-scoulerine (pH 8.0, 30°C, kcat: 100%) [Diaz Chavez 2011]; 8.1 mM for (S)-scoulerine (pH 8.0, 30°C, kcat: 29%) [Diaz Chavez 2011]
kcat in Argemone mexicana: kcat (S)-coreximine: 1% compared to kcat (S)-cheilanthifoline: 100% [Diaz Chavez 2011]; kcat (S)-scoulerine: 100%, pH8, 30°C [Diaz Chavez 2011]; kcat (S)-scoulerine: 29%, kcat (S)-cheilanthifoline: 100% [Diaz Chavez 2011]
Function in Argemone mexicana: physiological function (CYP719A13 can be involved in both sanguinarine and berberine formation in Argemone mexicana) [Diaz Chavez 2011]
Source tissue in Argemone mexicana: leaf [Diaz Chavez 2011]; plantlet [Diaz Chavez 2011]; root (highly expressed) [Diaz Chavez 2011]; stem [Diaz Chavez 2011]
Molecular weight in Argemone mexicana: 57450 Da (calculated from cDNA) [Diaz Chavez 2011]
pH optimum in Argemone mexicana: 7.5 (optimal pH) [Diaz Chavez 2011]; 8 (assay at) [Diaz Chavez 2011]; 8 (assay at, optimal pH using S-cheilanthifoline as a substrate) [Diaz Chavez 2011]
pH range in Argemone mexicana: 6-10 (half optimal activity at pH 6.5 and 8.5) [Diaz Chavez 2011]; 6-10 (half optimal activity at pH 6.5 and pH 9 using S-cheilanthifoline as a substrate) [Diaz Chavez 2011]
Temperature optimum in Argemone mexicana: 30 °C (assay at) [Diaz Chavez 2011]
Temperature range in Argemone mexicana: 30-35 °C [Diaz Chavez 2011]
Cloning in Argemone mexicana: expressed in Spodoptera frugiperda Sf9 cells [Diaz Chavez 2011]
Names used in Argemone mexicana: CYP719A13 [Diaz Chavez 2011]; CYP719A14 [Diaz Chavez 2011]

Protein in Chelidonium majus: A0A240FWB3 [Yahyazadeh 2017]
Natural substrates and products in Chelidonium majus: (S)-scoulerine + [reduced NADPH-hemoprotein reductase] + O2 -> (S)-cheilanthifoline + [oxidized NADPH-hemoprotein reductase] + 2 H2O (the enzyme is involved in biosynthesis of stylopine) [Yahyazadeh 2017]
Substrates and products in Chelidonium majus: (S)-scoulerine + [reduced NADPH-hemoprotein reductase] + O2 -> (S)-cheilanthifoline + [oxidized NADPH-hemoprotein reductase] + 2 H2O (high substrate specificity) [Yahyazadeh 2017]
Function in Chelidonium majus: metabolism (the enzyme is involved in biosynthesis of stylopine) [Yahyazadeh 2017]
Source tissue in Chelidonium majus: leaf (expression is very similar in both roots and leaves, although the alkaloid accumulation patterns in these organs are quite different) [Yahyazadeh 2017]; root (expression is very similar in both roots and leaves, although the alkaloid accumulation patterns in these organs are quite different) [Yahyazadeh 2017]
Cloning in Chelidonium majus: heterologously expressed in Saccharcomyces cerevisiae [Yahyazadeh 2017]
Names used in Chelidonium majus: cheilanthifoline synthase [Yahyazadeh 2017]

References:
[Bauer 1991] Bauer, W.; Zenk, M.H. Two methylenedioxy bridge forming cytochrome P-450 dependent enzymes are involved in (S)-stylopine biosynthesis (1991), Phytochemistry, 30, 2953-2961.
[Ikezawa 2009] Ikezawa, N.; Iwasa, K.; Sato, F. CYP719A subfamily of cytochrome P450 oxygenases and isoquinoline alkaloid biosynthesis in Eschscholzia californica (2009), Plant Cell Rep., 28, 123-133.
[Diaz Chavez 2011] Diaz Chavez, M.L.; Rolf, M.; Gesell, A.; Kutchan, T.M. Characterization of two methylenedioxy bridge-forming cytochrome P450-dependent enzymes of alkaloid formation in the Mexican prickly poppy Argemone mexicana (2011), Arch. Biochem. Biophys., 507, 186-193.
[Takemura 2013] Takemura, T.; Ikezawa, N.; Iwasa, K.; Sato, F. Molecular cloning and characterization of a cytochrome P450 in sanguinarine biosynthesis from Eschscholzia californica cells (2013), Phytochemistry, 91, 100-108.
[Yahyazadeh 2017] Yahyazadeh, M.; Ratmoyo, P.; Bittner, F.; Sato, F.; Selmar, D. Cloning and characterization of Cheilanthifoline and stylopine synthase genes from Chelidonium majus (2017), Plant Cell Physiol., 58, 1421-1430 .
[Hori 2016] Hori, K.; Okano, S.; Sato, F. Efficient microbial production of stylopine using a Pichia pastoris expression system (2016), Sci. Rep., 6, 22201 .